Dynorphin B
Type: chemical
Organism: Homo sapiens
Identifier: CHEBI:80347

Targets:
- Dynorphin B (chemical) up-regulates the activity of OPRD1 by chemical activation. PMID 9686407
- Dynorphin B (chemical) up-regulates the activity of OPRK1 by chemical activation. PMID 9686407
- Dynorphin B (chemical) up-regulates the activity of OPRM1 by chemical activation. PMID 9686407